Automatic matches of the figure's words to Homo sapiens gene names (unchecked): BCL2, POR, TF, CA1

Caption: Differentially expressed genes in the estrogen signaling pathway. Red, upregulated genes; green, downregulated genes.
Paper: Identification of key genes as potential biomarkers for triple-negative breast cancer using integrating genomics analysis. Guansheng Zhong, et al. Mol Med Rep. 2020 Feb;21(2):557-566. PMC6947886, F3
Pathway figure: Differentially expressed genes in the estrogen signaling pathway
